Regulator: SPCS2
Type: protein
Organism: Homo sapiens
Identifier: Q15005
Protein name: Signal peptidase complex subunit 2

Targets:
1. SPCS2 is a component of Signal peptidase complex, SEC11A variant (complex). PMID 34388369
2. SPCS2 is a component of Signal peptidase complex, SEC11C variant (complex). PMID 34388369